A KEGG ortholog group

Functional classification:
  KEGG Orthology (KO) > Brite Hierarchies > Protein families: genetic information processing > Membrane trafficking
  Membrane trafficking > Endosome - Lysosome transport > Others > Others

Name of this ortholog: serine incorporator 2
KEGG ortholog K24176
Symbol: SERINC2

Genes in model organisms:
  Homo sapiens (human): SERINC2
  Mus musculus (house mouse): Serinc2
  Rattus norvegicus (rat): Serinc2
  Danio rerio (zebrafish): serinc2l, serinc2

Cross-references:
  TC: 9.A.29.3

References:
  Palmieri M et al. Characterization of the CLEAR network reveals an integrated control of cellular clearance pathways. Hum Mol Genet 20:3852-66 (2011) PMID:21752829
